Straboviridae short tail fiber protein Gp12
KEGG ortholog K26782
Symbol: gp12

## Pathways
Virion - Bacteriophages T4 and T7 (map03259)

## Functional classification
KEGG Orthology (KO) > Brite Hierarchies > Viral protein families > Viral proteins
Viral proteins > dsDNA viruses (phages) > Escherichia phage

## Cross-references
TC: 1.K.1.1.1

## References
Selivanov NA et al. Nucleotide and deduced amino acid sequence of bacteriophage T4 gene 12. Nucleic Acids Res 16:2334 (1988) PMID:3357780
Weigele PR et al. Homotrimeric, beta-stranded viral adhesins and tail proteins. J Bacteriol 185:4022-30 (2003) doi:10.1128/JB.185.14.4022-4030.2003
